Relations of Homo sapiens LDLRAD4-AS1 in Comparative Toxicogenomics Database, through Pathway Commons

LDLRAD4-AS1 is affected by Aflatoxin B2 alpha [PMID 30157460]; tebuconazole [PMID 30458266].